Organism: Homo sapiens

Regulation collected from pathway and interaction resources:
1. CTDSPL2 (CTD small phosphatase-like protein 2) activates [this gene product] [HINT, SIGNOR; PMID 32707033, 33961781, 35021089]
2. AR (Androgen receptor) regulates transcription of [this gene product] [HTRIdb; PMID 20610535]
3. FOXP3 (Forkhead box protein P3) regulates transcription of [this gene product] [HTRIdb; PMID 20554955]
4. STAT3 (Signal transducer and activator of transcription 3) induces transcription of [this gene product] [Pavlidis2021; PMID 29414823]
5. Dephosphorylation at Ser385 by CTDSPL2 [SIGNOR; PMID 35021089]
6. Dephosphorylation at Ser413 by CTDSPL2 [SIGNOR; PMID 35021089]

Intercellular roles and location: intracellular, receptor, transmembrane

Target: STK35
Identifier: Q8TDR2
Protein name: Serine/threonine-protein kinase 35